Fargesone A
KEGG compound C10563

## Properties
Formula: C21H24O6
Exact mass: 372.1573
Mol weight: 372.41

## Classification
Phytochemical compounds > Phenylpropanoids > Lignans > Neolignans

## Cross-references
CAS: 116424-69-2
PubChem: 12746
ChEBI: 4976
KNApSAcK: C00002603
J-GLOBAL: J2.643.979E
